tin mesoporphyrin
Rattus norvegicus, Comparative Toxicogenomics Database, MeSH C055421

Tin mesoporphyrin results in decreased activity of protein:
- Hmox1 (PMID 15821039)
- Hmox2 (PMID 21448202)

Tin mesoporphyrin results in increased expression of protein:
- Hmox1 (PMID 15821039)

Interactions in context:
- tin mesoporphyrin inhibits the reaction [[cobaltiprotoporphyrin co-treated with Streptozocin] results in increased phosphorylation of AKT1 protein] (PMID 16595661)
- tin mesoporphyrin inhibits the reaction [cobaltiprotoporphyrin inhibits the reaction [Streptozocin results in decreased expression of BCL2L1 protein]] (PMID 16595661)
- tin mesoporphyrin inhibits the reaction [arsenite inhibits the reaction [Tetrachlorodibenzodioxin results in increased activity of CYP1A1 protein]] (PMID 22159698)
- tin mesoporphyrin inhibits the reaction [arsenite inhibits the reaction [Tetrachlorodibenzodioxin results in increased activity of CYP1A2 protein]] (PMID 22159698)
- tin mesoporphyrin inhibits the reaction [EPO protein results in decreased susceptibility to Staurosporine] (PMID 15816862)
- tin mesoporphyrin inhibits the reaction [cobaltiprotoporphyrin affects the expression of GJA1 protein] (PMID 24708733)
- tin mesoporphyrin promotes the reaction [Particulate Matter results in increased expression of HIF1A protein] (PMID 37563788)
- tin mesoporphyrin inhibits the reaction [Carbon Tetrachloride results in increased activity of HMOX1 protein] (PMID 12963497)
- tin mesoporphyrin inhibits the reaction [cobaltiprotoporphyrin affects the expression of HMOX1 protein] (PMID 24708733)
- tin mesoporphyrin inhibits the reaction [[cobaltiprotoporphyrin co-treated with Streptozocin] results in increased activity of HMOX1 protein] (PMID 16595661)
- tin mesoporphyrin inhibits the reaction [[cobaltiprotoporphyrin co-treated with Streptozocin] results in increased expression of HMOX1 protein] (PMID 16595661)
- [tin mesoporphyrin results in decreased activity of HMOX1 protein] which results in increased abundance of Superoxides (PMID 15821039)
- tin mesoporphyrin inhibits the reaction [IL11 protein inhibits the reaction [Carbon Tetrachloride results in increased expression of NOS2 mRNA]] (PMID 16964402)
- tin mesoporphyrin inhibits the reaction [IL11 protein inhibits the reaction [Carbon Tetrachloride results in increased expression of TNF mRNA]] (PMID 16964402)
- tin mesoporphyrin inhibits the reaction [cobaltiprotoporphyrin inhibits the reaction [Streptozocin results in increased expression of NOS2 protein]] (PMID 15821039)
- tin mesoporphyrin inhibits the reaction [cobaltiprotoporphyrin results in increased expression of NOS3 protein] (PMID 15821039)
- tin mesoporphyrin inhibits the reaction [cobaltiprotoporphyrin affects the expression of NPPB protein] (PMID 24708733)
- tin mesoporphyrin inhibits the reaction [cobaltiprotoporphyrin inhibits the reaction [Streptozocin results in decreased expression of SLC25A1 protein]] (PMID 16595661)
- tin mesoporphyrin inhibits the reaction [cobaltiprotoporphyrin inhibits the reaction [Streptozocin results in decreased expression of SLC25A10 protein]] (PMID 16595661)
- tin mesoporphyrin inhibits the reaction [cobaltiprotoporphyrin inhibits the reaction [Streptozocin results in decreased expression of SLC25A19 protein]] (PMID 16595661)
- tin mesoporphyrin inhibits the reaction [cobaltiprotoporphyrin inhibits the reaction [Streptozocin results in decreased expression of SLC25A20 protein]] (PMID 16595661)
- tin mesoporphyrin inhibits the reaction [cobaltiprotoporphyrin inhibits the reaction [Streptozocin results in decreased expression of SLC35B2 protein]] (PMID 16595661)
- tin mesoporphyrin inhibits the reaction [cobaltiprotoporphyrin inhibits the reaction [Streptozocin results in decreased expression of SOD3 protein]] (PMID 15821039)
- tin mesoporphyrin promotes the reaction [Particulate Matter results in increased expression of VEGFA protein] (PMID 37563788)

Effects on cell and tissue processes:
- tin mesoporphyrin promotes the reaction [Particulate Matter results in increased leukocyte migration involved in inflammatory response], in Lung (PMID 37563788)
